MNXR145028: UDP-N-acetyl-D-glucosamine:N-acetyl-D-glucosaminyl diphosphodolichol N-acetyl-D-glucosaminyltransferase

Reaction: UDP (MNXM1102128) + H(+) (MNXM1) + N,N'-diacetylchitobiosyldiphosphodolichol (MNXM738982) = UDP-N-acetyl-alpha-D-glucosamine (MNXM1104529) + N-acetyl-D-glucosaminyldiphosphodolichol (MNXM727420)
Mass and charge balanced.
EC numbers: 2.4.1.141 (N-acetylglucosaminyldiphosphodolichol N-acetylglucosaminyltransferase)

The same reaction in each source database:
- KEGG R04494 (UDP-N-acetyl-D-glucosamine:N-acetyl-D-glucosaminyl diphosphodolichol N-acetyl-D-glucosaminyltransferase): UDP-N-acetyl-alpha-D-glucosamine + N-Acetyl-D-glucosaminyldiphosphodolichol <=> UDP + N,N'-Diacetylchitobiosyldiphosphodolichol
- VMH M14NTg: UDP-N-acetyl-alpha-D-glucosamine(2-) + ((N-acetyl-D-glucosaminyl)2-(alpha-D-mannosyl)2-beta-D-mannosyl-diacetylchitobiosyl)-L-asparagine (protein) => h + UDP + N-Acetyl-beta-D-glucosaminyl-1,2-alpha-D-mannosyl-1,3-(N-acetyl-beta-D-glucosaminyl-1,2-alpha-D-mannosyl-1,6)-(N-acetyl-beta-D-g...
